paliperidone
Type: chemical
Organism: Homo sapiens
Identifier: CHEBI:82978

Targets:
paliperidone (chemical) down-regulates the activity of HRH1 by chemical inhibition. PMID 8935801
paliperidone (chemical) down-regulates the activity of HTR1A by chemical inhibition. PMID 8935801
paliperidone (chemical) down-regulates the activity of HTR1B by chemical inhibition. PMID 8935801
paliperidone (chemical) down-regulates the activity of HTR1D by chemical inhibition. PMID 8935801
paliperidone (chemical) down-regulates the activity of HTR1E by chemical inhibition. PMID 8935801
paliperidone (chemical) down-regulates the activity of HTR2A by chemical inhibition. PMID 8935801